Organism: Francisella tularensis subsp. tularensis (strain WY96-3418)

Sub-pathway: N(2)-formyl-N(1)-(5-phospho-D-ribosyl)glycinamide from N(1)-(5-phospho-D-ribosyl)glycinamide (formate route)
Step 1 of 1: Formate-dependent phosphoribosylglycinamide formyltransferase, gene purT (FTW_0020), UniProt A4IVS8, EC 6.3.1.21
  N(1)-(5-phospho-beta-D-ribosyl)glycinamide + formate + ATP => N(2)-formyl-N(1)-(5-phospho-beta-D-ribosyl)glycinamide + ADP + phosphate + H(+) [RHEA:24829]
  Function: Involved in the de novo purine biosynthesis. Catalyzes the transfer of formate to 5-phospho-ribosyl-glycinamide (GAR), producing 5-phospho-ribosyl-N-formylglycinamide (FGAR). Formate is provided by PurU via hydrolysis of 10-formyl-tetrahydrofolate.
  Evidence for the pathway: by sequence model

Pathway: IMP biosynthesis via de novo pathway (purine metabolism) in Francisella tularensis subsp. tularensis (strain WY96-3418).
